MNXR106973: long-chain-fatty-acid:protein ligase (AMP-forming)

Reaction: [Protein]-S-(long-chain-acyl)-L-cysteine + diphosphate + AMP = ATP + Long-chain fatty acid + [Protein]-L-cysteine
Not balanced or not checked.
Compounds:
- [Protein]-S-(long-chain-acyl)-L-cysteine (MNXM10583; keggC:C03371), C7H9N2O3S*3, charge 0, SMILES [*]CCC(=O)SC[C@H](NC([*])=O)C(=O)N[*]
- diphosphate (MNXM11; chebi:33019), HO7P2, charge -3, SMILES [H]OP(=O)([O-])OP(=O)([O-])[O-]
- AMP (MNXM728294; chebi:456215), C10H12N5O7P, charge -2, SMILES NC1=NC=NC2=C1N=CN2[C@@H]1O[C@H](COP(=O)([O-])[O-])[C@@H](O)[C@H]1O
- ATP (MNXM3; chebi:30616), C10H12N5O13P3, charge -4, SMILES NC1=NC=NC2=C1N=CN2[C@@H]1O[C@H](COP(=O)([O-])OP(=O)([O-])OP(=O)([O-])[O-])[C@@H](O)[C@H]1O
- Long-chain fatty acid (MNXM726858; keggC:C00638), C3H5O2*, charge 0, SMILES [*]CCC(=O)O
- [Protein]-L-cysteine (MNXM73306; keggC:C02743), C4H6N2O2S*2, charge 0, SMILES [*]NC(=O)[C@H](CS)NC([*])=O
EC numbers: 6.2.1.19 (long-chain-fatty-acid--protein ligase)

The same reaction in each source database:
- KEGG R01407 (long-chain-fatty-acid:protein ligase (AMP-forming)): ATP + Long-chain fatty acid + [Protein]-L-cysteine <=> AMP + Diphosphate + [Protein]-S-(long-chain-acyl)-L-cysteine
